Compound: Bacampicillin
KEGG compound C08122

Properties
  Formula: C21H27N3O7S
  Exact mass: 465.1570
  Mol weight: 465.52

Classification
  Prodrugs [br08324.html]

Comment
  Same as: D07487

Cross-references
  CAS: 50972-17-3
  PubChem: 10322
  NIKKAJI: J14.626I
